Pathway: CDP-diacylglycerol biosynthesis
Organism: Haemophilus influenzae (strain 86-028NP)

Class: Phospholipid metabolism

Sub-pathway: CDP-diacylglycerol from sn-glycerol 3-phosphate
Step 1 of 3: Glycerol-3-phosphate acyltransferase, gene plsB (NTHI0904), UniProt Q4QMF0, EC 2.3.1.15
  sn-glycerol 3-phosphate + an acyl-CoA = a 1-acyl-sn-glycero-3-phosphate + CoA [RHEA:15325]
  Location: Cell inner membrane; Peripheral membrane protein; Cytoplasmic side
  Evidence for the pathway: by sequence model
